A logical model

Compartments: extracellular; cytosol

Species
- Superoxide: symbol S_8; in extracellular; fixed. superoxide anion, (O -2) When superoxide is OFF (value of 0), there is a low level of superoxide. When Iron is ON (value of 1), there is a high level of superoxide.
-  Iron: symbol S_12; in extracellular; fixed. Free Iron When Iron is OFF (value of 0), there is a low level of free iron. When Iron is ON (value of 1), there is a high level of free iron.
- EstB: symbol S_1; in cytosol; initial 0; levels 0-1. Gene: Afu3g03660 Protein Name: Siderophore esterase IroE-like, putative UniProtID: Q4WF29 Gene ID: 3505888 This node represents a TAFC-specific esterase When EstB is OFF (value of 0), EstB has low activity. When EstB is ON (value of 1), EstB has high activity.
- HapX: symbol S_2; in cytosol; initial 0; levels 0-1. Protein Name: BZIP transcription factor HapX UniProt ID: Q4WER3 Gene: AFUA_5G03920 Gene ID: 3505667 This node denotes the HapX protein When HapX is OFF (value of 0), HapX has low activity. When HapX is ON (value of 1), HapX has high activity.
- MirB: symbol S_3; in cytosol; initial 0; levels 0-1. Protein Name: MFS siderochrome iron transporter MirB Gene: AFUA_3G03640 UniProt ID: Q4WF31 Gene ID: 3505886 TAFC-specific importer When MirB is OFF (value of 0), MirB has low activity. When MirB is ON (value of 1), MirB has high activity.
- RIA: symbol S_4; in cytosol; initial 0; levels 0-1. Reductive Iron Assimilation When RIA is OFF (value of 0), RIA has low activity. When RIA is ON (value of 1), RIA has high activity.
- TAFC: symbol S_5; in cytosol; initial 0; levels 0-1. triacetylfusarinine C Extracellular siderophore When TAFC is OFF (value of 0), TAFC is experiencing low synthesis. When TAFC is ON (value of 1), TAFC is experiencing high synthesis.
- Yap1: symbol S_6; in cytosol; initial 0; levels 0-1. Protein: BZIP transcription factor AP-1/Yap1, putative Gene: AFUA_6G09930 UniProt ID: Q4WMH0 Gene ID: 3508187 When Yap1 is OFF (value of 0), Yap1 has low activity. When Yap1 is ON (value of 1), Yap1 has high activity.
- LIP: symbol S_7; in cytosol; initial 0; levels 0-1. Labile iron pool When LIP is OFF (value of 0), there is low iron in the system. When LIP is ON (value of 1), there is high iron in the system.
- SOD2/3: symbol S_9; in cytosol; initial 0; levels 0-1. Protein Name: superoxide dismutase/Superoxide dismutase [Mn], mitochondrial Gene ID: 3509547/3509846 UniProt ID: Q4WQ50/Q92450 Gene: AFUA_4G11580/AFUA_1G14550 When SOD2/3 is OFF (value of 0), SOD2/3 has low activity. When SOD2/3 is ON (value of 1), SOD2/3 has high activity.
- CccA: symbol S_10; in cytosol; initial 0; levels 0-1. iron importer to vacuole Gene Name: AFUA_4G12530 UniProtID: Q4WQE4 Gene ID: 3509293, When CccA is OFF (value of 0), CccA has low activity. When CccA is ON (value of 1), CccA has high activity.
- FCplusFe: symbol S_11; in cytosol; initial 0; levels 0-1. Intracellular siderophore (ferricrocin) with bound iron When FCplusFe is OFF (value of 0), there is low iron in the system. When FCplusFe is ON (value of 1), there is high iron in the system.
- hapX: symbol S_13; in cytosol; initial 0; levels 0-1. Protein Name: BZIP transcription factor HapX Gene ID: 3505667 Gene: AFUA_5G03920 UniProtID: Q4WER3 This node denotes the HapX gene. When hapX is OFF (value of 0), hapX is lowly expressed. When hapX is ON (value of 1), hapX is highly expressed.
- Cat1/2: symbol S_14; in cytosol; initial 0; levels 0-1. hyphal catalases Protein Name: Catalase B/Catalase-peroxidase Gene: catB/katG UniProtID: Q92405/Q7Z7W6 Gene ID: 3506033/3504583 When Cat1/2 is OFF (value of 0), Cat1/2 has low activity. When Cat1/2 is ON (value of 1), Cat1/2 has high activity.
- sreA: symbol S_15; in cytosol; initial 0; levels 0-1. Protein Name: Siderophore transcription factor SreA Gene: AFUA_5G11260 UniProtID: Q4WV91 This node denotes the sreA gene. Gene ID: 3510986 When sreA is OFF (value of 0), sreA is lowly expressed. When sreA is ON (value of 1),sreA is highly expressed.
- FCminusFe: symbol S_16; in cytosol; initial 0; levels 0-1. Intracellular siderophore (ferricrocin) without bound iron When FCminusFe is OFF (value of 0), FCminusFe is experiencing low synthesis. When FCminusFe is ON (value of 1), FCminusFe is experiencing high synthesis.
- ThP: symbol S_17; in cytosol; initial 0; levels 0-1. thioredoxin pathway When ThP is OFF (value of 0), ThP has low activity. When ThP is ON (value of 1), ThP has high activity.
- SreA: symbol S_18; in cytosol; initial 0; levels 0-1. Protein Name: Siderophore transcription factor SreA This node denotes the SreA protein. Gene: AFUA_5G11260 UniProtID: Q4WV91 Gene ID: 3510986 When SreA is OFF (value of 0), SreA has low activity. When SreA is ON (value of 1),SreA has high activity.
- ROS: symbol S_19; in cytosol; initial 0; levels 0-1. Reactive oxygen species When ROS is OFF (value of 0), ROS is low. When ROS is ON (value of 1), ROS is high.
- SidA: symbol S_20; in cytosol; initial 0; levels 0-1. Protein Name: L-ornithine N(5)-monooxygenase Gene: SidA UniProtID: Q4WER3 Gene ID: 3505667 When SidA is OFF (value of 0), SidA has low activity. When SidA is ON (value of 1), SidA has high activity.
- VAC: symbol S_21; in cytosol; initial 0; levels 0-1. Vacuole When VAC is OFF (value of 0), there is low iron in the system. When VAC is ON (value of 1), there is high iron in the system.
- ICP: symbol S_22; in cytosol; initial 0; levels 0-1. Iron consuming pathways When ICP is OFF (value of 0), ICP has low activity. When ICP is ON (value of 1), ICP has high activity.

Logical rules
- EstB: level 1 if not (S_18 = 1); otherwise 0
   inputs: SreA (inhibits)
   EstB inhibits SreA.
- HapX: level 1 if S_13 = 1 and not (S_7 = 1); otherwise 0
   inputs: hapX (activates), LIP (inhibits)
   hapX activates HapX. LIP inhibits HapX and is dominant to HapX.
- MirB: level 1 if S_2 = 1 and not (S_18 = 1); otherwise 0
   inputs: SreA (inhibits), HapX (activates)
   HapX activates MirB. SreA inhibit MirB and is dominant to HapX.
- RIA: level 1 if not (S_18 = 1); otherwise 0
   inputs: SreA (inhibits)
   SreA inhibits RIA.
- TAFC: level 1 if S_20 = 1; otherwise 0
   inputs: SidA (activates)
   SidA activates TAFC.
- Yap1: level 1 if S_19 = 1; otherwise 0
   inputs: ROS (activates)
   ROS activates Yap1.
- LIP: level 1 if S_5 = 1 and S_1 = 1 and S_3 = 1 or S_4 = 1 and S_12 = 1; otherwise 0
   inputs: TAFC (activates), RIA (activates),  Iron (activates), EstB (activates), MirB (activates)
   RIA with Iron activates LIP. TAFC with EstB and MirB activate LIP.
- SOD2/3: level 1 if S_6 = 1; otherwise 0
   inputs: Yap1 (activates)
   Yap1 activates SOD2/3.
- CccA: level 1 if not (S_2 = 1); otherwise 0
   inputs: HapX (inhibits)
   HapX inhibits CccA.
- FCplusFe: level 1 if S_16 = 1 and S_7 = 1; otherwise 0
   inputs: LIP (activates), FCminusFe (activates)
   FCminusFe with LIP activates FCplusFe.
- hapX: level 1 if not (S_18 = 1); otherwise 0
   inputs: SreA (inhibits)
   SreA inhibits hapX.
- Cat1/2: level 1 if S_6 = 1 and not (S_2 = 1); otherwise 0
   inputs: Yap1 (activates), HapX (inhibits)
   Yap1 activates Cat1/2. HapX inhibits Cat1/2 and is dominant to Yap1.
- sreA: level 1 if not (S_2 = 1); otherwise 0
   inputs: HapX (inhibits)
   HapX inhibits sreA.
- FCminusFe: level 1 if S_20 = 1; otherwise 0
   inputs: SidA (activates)
   SidA activates FCminusFe.
- ThP: level 1 if S_6 = 1; otherwise 0
   inputs: Yap1 (activates)
   Yap1 activates ThP.
- SreA: level 1 if S_7 = 1 and S_15 = 1; otherwise 0
   inputs: sreA (activates), LIP (activates)
   LIP with sreA activates SreA.
- ROS: level 1 if S_8 = 1 and not (S_9 = 1 and S_14 = 1 and S_17 = 1) or S_7 = 1 or S_19 = 1 and not (S_9 = 1 and (S_14 = 1 or S_17 = 1)); otherwise 0
   inputs: Cat1/2 (activates), Superoxide (activates), SOD2/3 (inhibits), ThP (activates), LIP (activates), ROS (activates)
   LIP activates ROS. ROS activates ROS. Superoxide activates ROS. SOD2/3 with Cat1/2 and ThP inhibit ROS and are dominant to LIP, ROS, and Superoxide.
- SidA: level 1 if S_2 = 1 and not (S_18 = 1); otherwise 0
   inputs: SreA (inhibits), HapX (activates)
   HapX activates SidA. SreA inhibits SidA and is dominant to HapX.
- VAC: level 1 if S_10 = 1 and S_7 = 1; otherwise 0
   inputs: CccA (activates), LIP (activates)
   CccA with LIP activates VAC.
- ICP: level 1 if S_21 = 1 and not (S_2 = 1) or S_11 = 1 and not (S_2 = 1); otherwise 0
   inputs: VAC (activates), FCplusFe (activates), HapX (inhibits)
   FCplusFe activates ICP. VAC activates ICP. HapX inhibits ICP and is dominant to FCplusFe and VAC.

This is Iron acquisition and oxidative stress response in aspergillus fumigatus. (SBML model, repository sybila/bn-ck-analysis).

Publication: PMID 25908096

Aspergillus fumigatus is a ubiquitous airborne fungal pathogen that presents a life-threatening health risk to individuals with weakened immune systems. A. fumigatus pathogenicity depends on its ability to acquire iron from the host and to resist host-generated oxidative stress. Gaining a deeper understanding of the molecular mechanisms governing A. fumigatus iron acquisition and oxidative stress response may ultimately help to improve the diagnosis and treatment of invasive aspergillus infections. This study follows a systems biology approach to investigate how adaptive behaviors emerge from molecular interactions underlying A. fumigatus iron regulation and oxidative stress response. We construct a Boolean network model from known interactions and simulate how changes in environmental iron and superoxide levels affect network dynamics. We propose rules for linking long term model behavior to qualitative estimates of cell growth and cell death. These rules are used to predict phenotypes of gene deletion strains. The model is validated on the basis of its ability to reproduce literature data not used in model generation. The model reproduces gene expression patterns in experimental time course data when A. fumigatus is switched from a low iron to a high iron environment. In addition, the model is able to accurately represent the phenotypes of many knockout strains under varying iron and superoxide conditions. Model simulations support the hypothesis that intracellular iron regulates A. fumigatus transcription factors, SreA and HapX, by a post-translational, rather than transcriptional, mechanism. Finally, the model predicts that blocking siderophore-mediated iron uptake reduces resistance to oxidative stress. This indicates that combined targeting of siderophore-mediated iron uptake and the oxidative stress response network may act synergistically to increase fungal cell killing.